SBML model, repository systemsomicslab/MSLipidMapper: Metabolism of lipids (part 1 of 11)

Organism: Schizosaccharomyces pombe 972h-
Annotated as: Reactome R-SPO-556833, GO:0006629

This event has been computationally inferred from an event that has been demonstrated in another species.The inference is based on the homology mapping from PANTHER. Briefly, reactions for which all involved PhysicalEntities (in input, output and catalyst) have a mapped orthologue/paralogue (for complexes at least 75% of components must have a mapping) are inferred to the other species. High level events are also inferred for these events to allow for easier navigation.More details and caveats of the event inference in Reactome. For details on PANTHER see also: http://www.pantherdb.org/about.jsp

Compartments: cytoplasm GO:0005737; extracellular region GO:0005576; endoplasmic reticulum membrane GO:0005789; cytosol GO:0005829; plasma membrane GO:0005886; early endosome membrane GO:0031901; mitochondrial inner membrane GO:0005743; lysosomal lumen GO:0043202; mitochondrial matrix GO:0005759; mitochondrial intermembrane space GO:0005758; nuclear envelope GO:0005635; peroxisomal matrix GO:0005782; Golgi membrane GO:0000139; nucleoplasm GO:0005654; endoplasmic reticulum lumen GO:0005788; mitochondrial outer membrane GO:0005741; transport vesicle GO:0030133; late endosome membrane GO:0031902

Species
- S1P [cytoplasm] [cytoplasm]: symbol species_5279322; Reactome R-ALL-5279322. Derived from a Reactome SimpleEntity. This is a small compound
- H2O [extracellular region] [extracellular region]: symbol species_109276; Reactome R-ALL-109276. Derived from a Reactome SimpleEntity. This is a small compound
- CEPT1:Mg2+/Mn2+ [endoplasmic reticulum membrane] [endoplasmic reticulum membrane]: symbol species_11070825; Reactome R-SPO-1500587; UniProt O13901; Reactome R-HSA-1500587. Derived from a Reactome Complex. Here is Reactomes nested structure for this complex: (18420, O13901, 29035). Reactome uses a nested structure for complexes, which cannot be fully represented in SBML Level 3 Version 1 core This complex/polymer has been computationally inferred (based on PANTHER) from a complex/polymer involved in an event that has been demonstrated in another species.
- PI(3,5)P2 [endoplasmic reticulum membrane] [endoplasmic reticulum membrane]: symbol species_6809774; Reactome R-ALL-6809774. Derived from a Reactome SimpleEntity. This is a small compound
- Acyl-CoA [endoplasmic reticulum membrane] [endoplasmic reticulum membrane]: symbol species_6782195; Reactome R-ALL-6782195. Derived from a Reactome SimpleEntity. This is a small compound
- PTPLs [endoplasmic reticulum membrane] [endoplasmic reticulum membrane]: symbol species_11075514; Reactome R-SPO-5676630; UniProt O14346; Reactome R-HSA-5676630. Derived from a Reactome DefinedSet. This is a list of alternative entities, any of which can perform the given function
- PGD2 [cytosol] [cytosol]: symbol species_879629; Reactome R-ALL-879629. Derived from a Reactome SimpleEntity. This is a small compound
- SPHM d18:1 [plasma membrane] [plasma membrane]: symbol species_429776; Reactome R-ALL-429776. Derived from a Reactome SimpleEntity. This is a small compound
- ZYMONE [endoplasmic reticulum membrane] [endoplasmic reticulum membrane]: symbol species_194661; Reactome R-ALL-194661. Derived from a Reactome SimpleEntity. This is a small compound
- SRD5A3 [endoplasmic reticulum membrane] [endoplasmic reticulum membrane]: symbol species_11084094; UniProt O14264; Reactome R-SPO-469663; Reactome R-HSA-469663. Derived from a Reactome EntityWithAccessionedSequence. This is a protein
- PI5P [early endosome membrane] [early endosome membrane]: symbol species_1806259; Reactome R-ALL-1806259. Derived from a Reactome SimpleEntity. This is a small compound
- ISCAL [cytosol] [cytosol]: symbol species_196095; Reactome R-ALL-196095. Derived from a Reactome SimpleEntity. This is a small compound
- Pi [extracellular region] [extracellular region]: symbol species_109277; Reactome R-ALL-109277. Derived from a Reactome SimpleEntity. This is a small compound
- phospho-Mal-PPANT-S112-NDUFAB1 [mitochondrial inner membrane] [mitochondrial inner membrane]: symbol species_11081886; UniProt Q10217; Reactome R-SPO-8934586; Reactome R-HSA-8934586. Derived from a Reactome EntityWithAccessionedSequence. This is a protein
- HMGCR dimer:statins [endoplasmic reticulum membrane] [endoplasmic reticulum membrane]: symbol species_11084087; Reactome R-SPO-9705595; UniProt Q10283 hmg1; Reactome R-HSA-9705595. Derived from a Reactome Complex. Here is Reactomes nested structure for this complex: (2960, 2xQ10283, 2955, 2739, 3035, 2949, 2954, 2953, 2950, 2951). Reactome uses a nested structure for complexes, which cannot be fully represented in SBML Level 3 Version 1 core This complex/polymer has been computationally inferred (based on PANTHER) from a complex/polymer involved in an event that has been demonstrated in another species.
- SM3 [lysosomal lumen] [lysosomal lumen]: symbol species_9840879; Reactome R-ALL-9840879. Derived from a Reactome SimpleEntity. This is a small compound
- mct1 [mitochondrial matrix] [mitochondrial matrix]: symbol species_11081891; UniProt O13698 mct1; Reactome R-SPO-8933305; Reactome R-HSA-8933305. Derived from a Reactome EntityWithAccessionedSequence. This is a protein
- pld1 [endoplasmic reticulum membrane] [endoplasmic reticulum membrane]: symbol species_11070919; UniProt Q09706 pld1; Reactome R-SPO-1498795; Reactome R-HSA-1498795; Reactome R-HSA-1500639. Derived from a Reactome EntityWithAccessionedSequence. This is a protein
- ATP [mitochondrial intermembrane space] [mitochondrial intermembrane space]: symbol species_5696069; Reactome R-ALL-5696069. Derived from a Reactome SimpleEntity. This is a small compound
- DHTEST [cytosol] [cytosol]: symbol species_469662; Reactome R-ALL-469662. Derived from a Reactome SimpleEntity. This is a small compound
- DLCL [mitochondrial inner membrane] [mitochondrial inner membrane]: symbol species_1498753; Reactome R-ALL-1498753. Derived from a Reactome SimpleEntity. This is a small compound
- PI3P [plasma membrane] [plasma membrane]: symbol species_1806276; Reactome R-ALL-1806276. Derived from a Reactome SimpleEntity. This is a small compound
- Homologues of AKR1B1 [cytosol] [cytosol]: symbol species_11065813; Reactome R-SPO-196063-4; UniProt O42888; UniProt Q10494; UniProt O13848; Reactome R-HSA-196063. Derived from a Reactome DefinedSet. This is a list of alternative entities, any of which can perform the given function
- Homologues of SPHK1 [cytosol] [cytosol]: symbol species_11067857; Reactome R-SPO-391267-3; UniProt O94624 tim54; UniProt O14159 lcb4; Reactome R-HSA-391267. Derived from a Reactome DefinedSet. This is a list of alternative entities, any of which can perform the given function
- statins [cytosol] [cytosol]: symbol species_9705575; Reactome R-ALL-9705575. Derived from a Reactome DefinedSet. This is a list of alternative entities, any of which can perform the given function
- MECR dimer [mitochondrial matrix] [mitochondrial matrix]: symbol species_11082363; Reactome R-SPO-8952866; UniProt Q10488 etr1; Reactome R-HSA-8952866. Derived from a Reactome Complex. Here is Reactomes nested structure for this complex: (2xQ10488). Reactome uses a nested structure for complexes, which cannot be fully represented in SBML Level 3 Version 1 core This complex/polymer has been computationally inferred (based on PANTHER) from a complex/polymer involved in an event that has been demonstrated in another species.
- Active PLA2:phosphatidylcholine [endoplasmic reticulum membrane] [endoplasmic reticulum membrane]: symbol species_11063802; Reactome R-SPO-111860; UniProt Q9Y7N6 plb5; UniProt P0CU03; UniProt P0CU02 plb4; UniProt Q9UTH5 plb2; UniProt O13857 plb3; UniProt P78854 plb1; Reactome R-HSA-111860. Derived from a Reactome Complex. Here is Reactomes nested structure for this complex: (57643, Q9Y7N6, 29108, P0CU03, P0CU02, Q9UTH5, O13857, P78854). Reactome uses a nested structure for complexes, which cannot be fully represented in SBML Level 3 Version 1 core This complex/polymer has been computationally inferred (based on PANTHER) from a complex/polymer involved in an event that has been demonstrated in another species.
- dpp1 [plasma membrane] [plasma membrane]: symbol species_11068345; UniProt Q9UUA6 dpp1; Reactome R-SPO-76106; Reactome R-HSA-76106; Reactome R-HSA-428110. Derived from a Reactome EntityWithAccessionedSequence. This is a protein
- HMGCS2 [mitochondrial matrix] [mitochondrial matrix]: symbol species_11062336; UniProt P54874 hcs1; Reactome R-SPO-56573; Reactome R-HSA-56573. Derived from a Reactome EntityWithAccessionedSequence. This is a protein
- MVA5P [cytosol] [cytosol]: symbol species_191296; Reactome R-ALL-191296. Derived from a Reactome SimpleEntity. This is a small compound
- ACLY tetramer [cytosol] [cytosol]: symbol species_11062976; Reactome R-SPO-76188; UniProt Q9P7W3; Reactome R-HSA-76188. Derived from a Reactome Complex. Here is Reactomes nested structure for this complex: (4xQ9P7W3). Reactome uses a nested structure for complexes, which cannot be fully represented in SBML Level 3 Version 1 core This complex/polymer has been computationally inferred (based on PANTHER) from a complex/polymer involved in an event that has been demonstrated in another species.
- H+ [cytosol] [cytosol]: symbol species_70106; Reactome R-ALL-70106. Derived from a Reactome SimpleEntity. This is a small compound
- PI(3,4)P2 [plasma membrane] [plasma membrane]: symbol species_202247; Reactome R-ALL-202247. Derived from a Reactome SimpleEntity. This is a small compound
- PI(3,5)P2 [plasma membrane] [plasma membrane]: symbol species_1806224; Reactome R-ALL-1806224. Derived from a Reactome SimpleEntity. This is a small compound
- 7S(8)-epoxy-17(R)-HDHA [cytosol] [cytosol]: symbol species_9024602; Reactome R-ALL-9024602. Derived from a Reactome SimpleEntity. This is a small compound
- 4C4MZYMOL [endoplasmic reticulum membrane] [endoplasmic reticulum membrane]: symbol species_194735; Reactome R-ALL-194735. Derived from a Reactome SimpleEntity. This is a small compound
- Pi [mitochondrial matrix] [mitochondrial matrix]: symbol species_113548; Reactome R-ALL-113548. Derived from a Reactome SimpleEntity. This is a small compound
- AT-RvD1, AT-RvD2 [cytosol] [cytosol]: symbol species_9024574; Reactome R-ALL-9024574. Derived from a Reactome DefinedSet. This is a list of alternative entities, any of which can perform the given function
- GPD2 [mitochondrial inner membrane] [mitochondrial inner membrane]: symbol species_11065262; UniProt O14400 gut2; Reactome R-SPO-188469; Reactome R-HSA-188469. Derived from a Reactome EntityWithAccessionedSequence. This is a protein
- (N)PD1 [cytosol] [cytosol]: symbol species_9024886; Reactome R-ALL-9024886. Derived from a Reactome SimpleEntity. This is a small compound
- MAG [endoplasmic reticulum membrane] [endoplasmic reticulum membrane]: symbol species_5696449; Reactome R-ALL-5696449. Derived from a Reactome SimpleEntity. This is a small compound
- ETC-1002-CoA [cytosol] [cytosol]: symbol species_9734541; Reactome R-ALL-9734541. Derived from a Reactome ChemicalDrug. A drug
- SPHM d18:1 [lysosomal lumen] [lysosomal lumen]: symbol species_1605713; Reactome R-ALL-1605713. Derived from a Reactome SimpleEntity. This is a small compound
- PA [plasma membrane] [plasma membrane]: symbol species_1602448; Reactome R-ALL-1602448. Derived from a Reactome SimpleEntity. This is a small compound
- GPP [cytosol] [cytosol]: symbol species_191409; Reactome R-ALL-191409. Derived from a Reactome SimpleEntity. This is a small compound
- CHOL [plasma membrane] [plasma membrane]: symbol species_171095; Reactome R-ALL-171095. Derived from a Reactome SimpleEntity. This is a small compound
- ST-CoA [cytosol] [cytosol]: symbol species_428139; Reactome R-ALL-428139. Derived from a Reactome SimpleEntity. This is a small compound
- bile salts [extracellular region] [extracellular region]: symbol species_193479; Reactome R-ALL-193479. Derived from a Reactome DefinedSet. This is a list of alternative entities, any of which can perform the given function
- ENPP6 [plasma membrane] [plasma membrane]: symbol species_11080470; UniProt O94323; Reactome R-SPO-6814799; Reactome R-HSA-6814799. Derived from a Reactome EntityWithAccessionedSequence. This is a protein
- CEPT1/EPT1 [endoplasmic reticulum membrane] [endoplasmic reticulum membrane]: symbol species_11070834; Reactome R-SPO-1500592; UniProt O13901; Reactome R-HSA-1500592. Derived from a Reactome DefinedSet. This is a list of alternative entities, any of which can perform the given function
- NADP+ [nuclear envelope] [nuclear envelope]: symbol species_194668; Reactome R-ALL-194668. Derived from a Reactome SimpleEntity. This is a small compound
- phosphate monoester [extracellular region] [extracellular region]: symbol species_8878780; Reactome R-ALL-8878780. Derived from a Reactome SimpleEntity. This is a small compound
- 2oxo-PALM [peroxisomal matrix] [peroxisomal matrix]: symbol species_6787814; Reactome R-ALL-6787814. Derived from a Reactome SimpleEntity. This is a small compound
- SYNJ/INPP5(1) [cytosol] [cytosol]: symbol species_11071313; Reactome R-SPO-1806214; UniProt Q9USQ6 syj2; UniProt O43001 syj1; Reactome R-HSA-1806214. Derived from a Reactome DefinedSet. This is a list of alternative entities, any of which can perform the given function
- C18-S1P [cytosol] [cytosol]: symbol species_428203; Reactome R-ALL-428203. Derived from a Reactome SimpleEntity. This is a small compound
- CDS2 [mitochondrial inner membrane] [mitochondrial inner membrane]: symbol species_11070903; UniProt Q9P381; Reactome R-SPO-1498755; Reactome R-HSA-1498755. Derived from a Reactome EntityWithAccessionedSequence. This is a protein
- ale1 [endoplasmic reticulum membrane] [endoplasmic reticulum membrane]: symbol species_11070541; UniProt O42916 ale1; Reactome R-SPO-428994; Reactome R-HSA-428994; Reactome R-HSA-1524029; Reactome R-HSA-1524037. Derived from a Reactome EntityWithAccessionedSequence. This is a protein
- H2O [mitochondrial matrix] [mitochondrial matrix]: symbol species_113521; Reactome R-ALL-113521. Derived from a Reactome SimpleEntity. This is a small compound
- Fe(3+)Cb5 [cytosol] [cytosol]: symbol species_4085425; Reactome R-ALL-4085425. Derived from a Reactome SimpleEntity. This is a small compound
- MLCL [mitochondrial inner membrane] [mitochondrial inner membrane]: symbol species_1498773; Reactome R-ALL-1498773. Derived from a Reactome SimpleEntity. This is a small compound
- MGLL dimer [endoplasmic reticulum membrane] [endoplasmic reticulum membrane]: symbol species_11070555; Reactome R-SPO-1500601; UniProt O94305 mgl1; Reactome R-HSA-1500601. Derived from a Reactome Complex. Here is Reactomes nested structure for this complex: (2xO94305). Reactome uses a nested structure for complexes, which cannot be fully represented in SBML Level 3 Version 1 core This complex/polymer has been computationally inferred (based on PANTHER) from a complex/polymer involved in an event that has been demonstrated in another species.
- Ceramide synthases [endoplasmic reticulum membrane] [endoplasmic reticulum membrane]: symbol species_11068322; Reactome R-SPO-428153; UniProt P78970 lag1; UniProt O59735 lac1; Reactome R-HSA-428153. Derived from a Reactome DefinedSet. This is a list of alternative entities, any of which can perform the given function
- NADP+ [cytosol] [cytosol]: symbol species_29366; Reactome R-ALL-29366. Derived from a Reactome SimpleEntity. This is a small compound
- FDFT:Mg2+ [endoplasmic reticulum membrane] [endoplasmic reticulum membrane]: symbol species_11065611; Reactome R-SPO-191320; UniProt P36596 erg9; Reactome R-HSA-191320. Derived from a Reactome Complex. Here is Reactomes nested structure for this complex: (P36596, 18420). Reactome uses a nested structure for complexes, which cannot be fully represented in SBML Level 3 Version 1 core This complex/polymer has been computationally inferred (based on PANTHER) from a complex/polymer involved in an event that has been demonstrated in another species.
- CDIPT:Mg2+/Mn2+ [endoplasmic reticulum membrane] [endoplasmic reticulum membrane]: symbol species_11070851; Reactome R-SPO-1500647; UniProt Q10153 pis1; Reactome R-HSA-1500647. Derived from a Reactome Complex. Here is Reactomes nested structure for this complex: (18420, Q10153, 29035). Reactome uses a nested structure for complexes, which cannot be fully represented in SBML Level 3 Version 1 core This complex/polymer has been computationally inferred (based on PANTHER) from a complex/polymer involved in an event that has been demonstrated in another species.
- SO4(2-) [lysosomal lumen] [lysosomal lumen]: symbol species_1606845; Reactome R-ALL-1606845. Derived from a Reactome SimpleEntity. This is a small compound
- AMP [cytosol] [cytosol]: symbol species_76577; Reactome R-ALL-76577. Derived from a Reactome SimpleEntity. This is a small compound
- 5beta-cholestan-7alpha,27-diol-3-one [cytosol] [cytosol]: symbol species_193830; Reactome R-ALL-193830. Derived from a Reactome SimpleEntity. This is a small compound
- HCOOH [cytosol] [cytosol]: symbol species_29460; Reactome R-ALL-29460. Derived from a Reactome SimpleEntity. This is a small compound
- 5a-cholest-8-en-3-one [endoplasmic reticulum membrane] [endoplasmic reticulum membrane]: symbol species_9945794; Reactome R-ALL-9945794. Derived from a Reactome SimpleEntity. This is a small compound
- TOD-CoA [cytosol] [cytosol]: symbol species_548809; Reactome R-ALL-548809. Derived from a Reactome SimpleEntity. This is a small compound
- 4a-carboxy-4b-me-5a-cholest-8-en-3b-ol [endoplasmic reticulum membrane] [endoplasmic reticulum membrane]: symbol species_9945820; Reactome R-ALL-9945820. Derived from a Reactome SimpleEntity. This is a small compound
- PI4P [Golgi membrane] [Golgi membrane]: symbol species_1806217; Reactome R-ALL-1806217. Derived from a Reactome SimpleEntity. This is a small compound
- ADP [nucleoplasm] [nucleoplasm]: symbol species_113582; Reactome R-ALL-113582. Derived from a Reactome SimpleEntity. This is a small compound
- FITM2:TAGs [endoplasmic reticulum membrane] [endoplasmic reticulum membrane]: symbol species_11080892; Reactome R-SPO-9942194; UniProt Q9HGM4 fit1; Reactome R-HSA-9942194. Derived from a Reactome Complex. Here is Reactomes nested structure for this complex: (Q9HGM4, 17855). Reactome uses a nested structure for complexes, which cannot be fully represented in SBML Level 3 Version 1 core This complex/polymer has been computationally inferred (based on PANTHER) from a complex/polymer involved in an event that has been demonstrated in another species.
- DAG [cytosol] [cytosol]: symbol species_76103; Reactome R-ALL-76103. Derived from a Reactome SimpleEntity. This is a small compound
- SQLE:FAD [endoplasmic reticulum membrane] [endoplasmic reticulum membrane]: symbol species_11065543; Reactome R-SPO-191413; UniProt Q9C1W3 erg1; Reactome R-HSA-191413. Derived from a Reactome Complex. Here is Reactomes nested structure for this complex: (Q9C1W3, 57692). Reactome uses a nested structure for complexes, which cannot be fully represented in SBML Level 3 Version 1 core This complex/polymer has been computationally inferred (based on PANTHER) from a complex/polymer involved in an event that has been demonstrated in another species.
- 5beta-cholestan-3alpha,7alpha,26-triol [cytosol] [cytosol]: symbol species_193842; Reactome R-ALL-193842. Derived from a Reactome SimpleEntity. This is a small compound
- PI5P, PI3P, PI(3,5)P2 [early endosome membrane] [early endosome membrane]: symbol species_8849958; Reactome R-ALL-8849958. Derived from a Reactome DefinedSet. This is a list of alternative entities, any of which can perform the given function
- SACM1L [endoplasmic reticulum membrane] [endoplasmic reticulum membrane]: symbol species_11071290; UniProt O60162; Reactome R-SPO-1604637; Reactome R-HSA-1604637. Derived from a Reactome EntityWithAccessionedSequence. This is a protein
- sphingosine [cytoplasm] [cytoplasm]: symbol species_1132148; Reactome R-ALL-1132148. Derived from a Reactome SimpleEntity. This is a small compound
- erg32 [endoplasmic reticulum membrane] [endoplasmic reticulum membrane]: symbol species_11065800; UniProt O13666 erg32; Reactome R-SPO-195662; Reactome R-HSA-195662. Derived from a Reactome EntityWithAccessionedSequence. This is a protein
- PI(4,5)P2 [nucleoplasm] [nucleoplasm]: symbol species_6810412; Reactome R-ALL-6810412. Derived from a Reactome SimpleEntity. This is a small compound
- CH25H (Fe2+ cofactor) [endoplasmic reticulum membrane] [endoplasmic reticulum membrane]: symbol species_11065669; Reactome R-SPO-192180; UniProt Q9UUH4 erg25; Reactome R-HSA-192180. Derived from a Reactome Complex. Here is Reactomes nested structure for this complex: (Q9UUH4, 29033). Reactome uses a nested structure for complexes, which cannot be fully represented in SBML Level 3 Version 1 core This complex/polymer has been computationally inferred (based on PANTHER) from a complex/polymer involved in an event that has been demonstrated in another species.
- MVD dimer [cytosol] [cytosol]: symbol species_11065623; Reactome R-SPO-191341; UniProt O13963 mvd1; Reactome R-HSA-191341. Derived from a Reactome Complex. Here is Reactomes nested structure for this complex: (2xO13963). Reactome uses a nested structure for complexes, which cannot be fully represented in SBML Level 3 Version 1 core This complex/polymer has been computationally inferred (based on PANTHER) from a complex/polymer involved in an event that has been demonstrated in another species.
- arachidyl ester [endoplasmic reticulum lumen] [endoplasmic reticulum lumen]: symbol species_5696412; Reactome R-ALL-5696412. Derived from a Reactome SimpleEntity. This is a small compound
- ChoP [extracellular region] [extracellular region]: symbol species_6814794; Reactome R-ALL-6814794. Derived from a Reactome SimpleEntity. This is a small compound
- CDP-ETA [cytosol] [cytosol]: symbol species_1500603; Reactome R-ALL-1500603. Derived from a Reactome SimpleEntity. This is a small compound
- PI [early endosome membrane] [early endosome membrane]: symbol species_1806199; Reactome R-ALL-1806199. Derived from a Reactome SimpleEntity. This is a small compound
- LPGAT1 [endoplasmic reticulum membrane] [endoplasmic reticulum membrane]: symbol species_11070548; UniProt O94361; Reactome R-SPO-1498782; Reactome R-HSA-1498782; Reactome R-HSA-1524026. Derived from a Reactome EntityWithAccessionedSequence. This is a protein
- bHMG-CoA [cytosol] [cytosol]: symbol species_191374; Reactome R-ALL-191374. Derived from a Reactome SimpleEntity. This is a small compound
- Homologues of AKR1C4 [cytosol] [cytosol]: symbol species_11065700; Reactome R-SPO-192142-4; UniProt O42888; UniProt Q10494; UniProt O13848; Reactome R-HSA-192142; Reactome R-HSA-2855253; Reactome R-HSA-2142714; Reactome R-HSA-3229259. Derived from a Reactome DefinedSet. This is a list of alternative entities, any of which can perform the given function
- SQNE [cytosol] [cytosol]: symbol species_191269; Reactome R-ALL-191269. Derived from a Reactome SimpleEntity. This is a small compound
- 5beta-cholestan-3alpha,7alpha,12alpha,27-tetrol [cytosol] [cytosol]: symbol species_193843; Reactome R-ALL-193843. Derived from a Reactome SimpleEntity. This is a small compound
- OLE-CoA [cytosol] [cytosol]: symbol species_5690558; Reactome R-ALL-5690558. Derived from a Reactome SimpleEntity. This is a small compound
- PCYT1 dimer [endoplasmic reticulum membrane] [endoplasmic reticulum membrane]: symbol species_11070888; Reactome R-SPO-1524125; UniProt O74975; Reactome R-HSA-1524125. Derived from a Reactome DefinedSet. This is a list of alternative entities, any of which can perform the given function
- H+ [mitochondrial matrix] [mitochondrial matrix]: symbol species_113529; Reactome R-ALL-113529. Derived from a Reactome SimpleEntity. This is a small compound
- 5S,6S-epoxy-18(S)-HEPE [cytosol] [cytosol]: symbol species_9022655; Reactome R-ALL-9022655. Derived from a Reactome SimpleEntity. This is a small compound
- LTE4 [extracellular region] [extracellular region]: symbol species_266033; Reactome R-ALL-266033. Derived from a Reactome SimpleEntity. This is a small compound
- GPAEA [endoplasmic reticulum membrane] [endoplasmic reticulum membrane]: symbol species_5694580; Reactome R-ALL-5694580. Derived from a Reactome SimpleEntity. This is a small compound
- ale1 [endoplasmic reticulum membrane] [endoplasmic reticulum membrane]: symbol species_11070676; UniProt O42916 ale1; Reactome R-SPO-1498766; Reactome R-HSA-1498766; Reactome R-HSA-1524035. Derived from a Reactome EntityWithAccessionedSequence. This is a protein
- Homologues of ABCB11 [plasma membrane] [plasma membrane]: symbol species_11065729; Reactome R-SPO-193509-5; UniProt Q02592 hmt1; UniProt P78966 mam1; UniProt Q9Y7M7 mdl1; UniProt P36619 pmd1; Reactome R-HSA-193509. Derived from a Reactome DefinedSet. This is a list of alternative entities, any of which can perform the given function
- LTC4 [extracellular region] [extracellular region]: symbol species_266013; Reactome R-ALL-266013. Derived from a Reactome SimpleEntity. This is a small compound
- 2-acyl LPS [endoplasmic reticulum membrane] [endoplasmic reticulum membrane]: symbol species_1498722; Reactome R-ALL-1498722. Derived from a Reactome SimpleEntity. This is a small compound
- CHPT1:Mg2+/Mn2+ [Golgi membrane] [Golgi membrane]: symbol species_11070841; Reactome R-SPO-1500652; UniProt O13901; Reactome R-HSA-1500652. Derived from a Reactome Complex. Here is Reactomes nested structure for this complex: (18420, O13901, 29035). Reactome uses a nested structure for complexes, which cannot be fully represented in SBML Level 3 Version 1 core This complex/polymer has been computationally inferred (based on PANTHER) from a complex/polymer involved in an event that has been demonstrated in another species.
- AGK:Mg2+ [mitochondrial outer membrane] [mitochondrial outer membrane]: symbol species_11076609; Reactome R-SPO-5696053; UniProt O14159 lcb4; Reactome R-HSA-5696053. Derived from a Reactome Complex. Here is Reactomes nested structure for this complex: (18420, O14159). Reactome uses a nested structure for complexes, which cannot be fully represented in SBML Level 3 Version 1 core This complex/polymer has been computationally inferred (based on PANTHER) from a complex/polymer involved in an event that has been demonstrated in another species.
- 2-acyl LPG [mitochondrial inner membrane] [mitochondrial inner membrane]: symbol species_1524047; Reactome R-ALL-1524047. Derived from a Reactome SimpleEntity. This is a small compound
- PGH2 [cytosol] [cytosol]: symbol species_265283; Reactome R-ALL-265283. Derived from a Reactome SimpleEntity. This is a small compound
- Homologues of ABCC1 [plasma membrane] [plasma membrane]: symbol species_11067144; Reactome R-SPO-266068-3; UniProt Q9P5N0 abc3; UniProt Q10185 abc2; Reactome R-HSA-266068; Reactome R-HSA-9843735. Derived from a Reactome DefinedSet. This is a list of alternative entities, any of which can perform the given function
- dga1 [endoplasmic reticulum membrane] [endoplasmic reticulum membrane]: symbol species_11076647; UniProt O74850 dga1; Reactome R-SPO-8848506; Reactome R-HSA-8848506. Derived from a Reactome EntityWithAccessionedSequence. This is a protein
- 1-acyl LPG [endoplasmic reticulum membrane] [endoplasmic reticulum membrane]: symbol species_1498740; Reactome R-ALL-1498740. Derived from a Reactome SimpleEntity. This is a small compound
- sphingoid base [cytoplasm] [cytoplasm]: symbol species_5279323; Reactome R-ALL-5279323. Derived from a Reactome SimpleEntity. This is a small compound
- PGE2 [cytosol] [cytosol]: symbol species_265287; Reactome R-ALL-265287. Derived from a Reactome SimpleEntity. This is a small compound
- PPi [cytosol] [cytosol]: symbol species_111294; Reactome R-ALL-111294. Derived from a Reactome SimpleEntity. This is a small compound
- SPG [cytosol] [cytosol]: symbol species_428682; Reactome R-ALL-428682. Derived from a Reactome SimpleEntity. This is a small compound
- NAD+ [mitochondrial matrix] [mitochondrial matrix]: symbol species_113526; Reactome R-ALL-113526. Derived from a Reactome SimpleEntity. This is a small compound
- Homologues of AKR1B15 [mitochondrial matrix] [mitochondrial matrix]: symbol species_11076708; Reactome R-SPO-5696834-4; UniProt O42888; UniProt Q10494; UniProt O13848; Reactome R-HSA-5696834. Derived from a Reactome DefinedSet. This is a list of alternative entities, any of which can perform the given function
- AGPAT5 [mitochondrial outer membrane] [mitochondrial outer membrane]: symbol species_11070588; UniProt O94361; Reactome R-SPO-1500585; Reactome R-HSA-1500585. Derived from a Reactome EntityWithAccessionedSequence. This is a protein
- Homologues of ACSL3 [endoplasmic reticulum membrane] [endoplasmic reticulum membrane]: symbol species_11066405; Reactome R-SPO-548787-3; UniProt O60135 lcf1; UniProt Q9P7D7 lcf2; Reactome R-HSA-548787; Reactome R-HSA-3878115. Derived from a Reactome DefinedSet. This is a list of alternative entities, any of which can perform the given function
- LTA4 [cytosol] [cytosol]: symbol species_265281; Reactome R-ALL-265281. Derived from a Reactome SimpleEntity. This is a small compound
- fatty acid [endoplasmic reticulum membrane] [endoplasmic reticulum membrane]: symbol species_1500593; Reactome R-ALL-1500593. Derived from a Reactome SimpleEntity. This is a small compound